Curated chemical-gene interactions, Comparative Toxicogenomics Database
Organism: Bos taurus

Effects on cell and tissue processes:
- the compound results in increased negative regulation of proton-transporting ATP synthase activity, rotational mechanism, in Heart, Mitochondria (PMID 29427785)

Compound: teriflunomide (MeSH C527525)
